Organism: Homo sapiens

Regulation collected from pathway and interaction resources:
- PRKACA (cAMP-dependent protein kinase catalytic subunit alpha) inhibits (majority of sources) or activates [this gene product] [CA1, Cui2007, HPRD, HPRD-phos, KEGG, PhosphoPoint, PhosphoSite, SIGNOR, Wang, iPTMnet, phosphoELM; PMID 9824678, 18669648, 19651622, 20068231, 2548572, 17081983]
- CALM3 (Calmodulin-3) activates [this gene product] [CA1, Cui2007, HINT, Wang; PMID 6455424, 18201104, 33961781, 35271311]
- PRKCA (Protein kinase C alpha type) inhibits [this gene product] [CA1, Cui2007, HPRD, PhosphoPoint, PhosphoSite, Wang, iPTMnet; PMID 11779484, 9824678, 1827443]
- CALM1 (Calmodulin-1) activates [this gene product] [CA1, Cui2007, HPRD, Wang; PMID 6455424, 1332771]
- BCR (Breakpoint cluster region protein) acts on [this gene product] [PhosphoPoint, SPIKE; PMID 15494376]
- CALM2 (Calmodulin-2) activates [this gene product] [CA1, Cui2007, Wang; PMID 6455424]
- CSNK1G1 (Casein kinase I isoform gamma-1) activates [this gene product] [CA1, Cui2007, Wang; PMID 12511555]
- Signalling regulators without a cited paper, each inhibits [this gene product]: MYB [Wang]
- Signalling regulators without a cited paper, each activates [this gene product]: PRKG1 [KEGG]
- Signalling regulators without a cited paper, each acts on [this gene product]: PRKX, PRKY [HPRD, PhosphoSite, phosphoELM]
- FOXP3 (Forkhead box protein P3) regulates transcription of [this gene product] [HTRIdb; PMID 20554955]
- GATA3 (Trans-acting T-cell-specific transcription factor GATA-3) induces transcription of [this gene product] [DoRothEA-A, HOCOMOCO, HTRI, HTRIdb, PAZAR, DoRothEA confidence A; PMID 19559773]
- Transcription factors without a cited paper, each regulates transcription of [this gene product]: ESR1 [KEGG, PAZAR, DoRothEA confidence A]
- hsa-miR-204-5p targets the mRNA of [this gene product] [miRecords; PMID 20369013]
- Phosphorylation at Thr1116 by PRKCA [HPRD, KEA; PMID 1827443]
- Phosphorylation at Ser1178 by PRKACA [HPRD, KEA, SIGNOR; PMID 18669648, 19651622, 20068231, 2548572, 17081983]
- Binding partners, no direction known: VDR [KEGG]

Intercellular roles and location: intracellular, plasma membrane, receptor, transmembrane

Target: ATP2B1
Identifier: P20020
Protein name: Plasma membrane calcium-transporting ATPase 1